Organism: Homo sapiens
Source: DIANA-TarBase

Experimentally supported targets (8):
- PTAR1 (protein prenyltransferase alpha subunit repeat containing 1)
- PANK1 (pantothenate kinase 1)
- COPA (coat protein complex I subunit alpha)
- STARD4 (StAR related lipid transfer domain containing 4)
- PHTF2 (putative homeodomain transcription factor 2)
- SASS6 (SAS-6 centriolar assembly protein)
- NDRG4 (NDRG family member 4)
- SMU1 (SMU1 DNA replication regulator and spliceosomal factor)

microRNA: hsa-miR-3130-3p
